Vwa1 (MGI:MGI:2179729)
GO-CAM causal activity model. Organism: Mus musculus.

Annotated activities:
- Vwa1 has identical protein binding [PMID 16407285]
- Vwa1 acts causally upstream of or within extracellular matrix organization (occurs in sciatic nerve) [PMID 19279005]
- Vwa1 acts causally upstream of or within behavioral response to pain [PMID 19279005]
- Vwa1 acts causally upstream of or within extracellular matrix organization [PMID 18757743]
- Vwa1 has protein binding; input Hspg2 [PMID 16407285]
Other statements:
- Vwa1 (located in basement membrane) [PMID 18314316]
- Vwa1 (located in extracellular matrix (part of cartilage)) [PMID 16407285]
- Vwa1 (located in extracellular matrix) [PMID 18757743]
- Vwa1 (located in extracellular region) [PMID 12062410]
- Vwa1 (located in interstitial matrix (part of cartilage)) [PMID 18757743]